phentin acetate
Homo sapiens, Comparative Toxicogenomics Database, MeSH C011978

Phentin acetate results in decreased expression of mRNA:
- KLK3, NKX3-1, PMEPA1 (PMID 12711008)

Phentin acetate results in increased expression of mRNA:
- AR, FOLH1 (PMID 12711008)

Phentin acetate affects the expression of mRNA:
- TMPRSS2 (PMID 12711008)

Phentin acetate affects the activity of protein:
- TP53 (PMID 35435491)

Effects on cell and tissue processes:
- phentin acetate affects ATP biosynthetic process, in HCT116 Cells (PMID 35435491)
- phentin acetate metabolite affects ATP biosynthetic process, in HCT116 Cells (PMID 35435491)
- phentin acetate results in decreased cell migration, in Mammary Glands, Human, Cell Line, Tumor (PMID 28709983)
- phentin acetate results in decreased cell population proliferation, in Mammary Glands, Human, Cell Line, Tumor (PMID 28709983)
